acetyl-CoA/propionyl-CoA carboxylase carboxyl transferase subunit
KEGG ortholog K18472
Symbol: accD6
EC: 6.4.1.2, 6.4.1.3, 2.1.3.15

Reactions catalysed
ATP + Acetyl-CoA + HCO3- <=> ADP + Orthophosphate + Malonyl-CoA (R00742)
ATP + Propanoyl-CoA + HCO3- <=> ADP + Orthophosphate + (S)-Methylmalonyl-CoA (R01859)
Acetyl-CoA + Carboxybiotin-carboxyl-carrier protein <=> Malonyl-CoA + Holo-[carboxylase] (R04386)

Pathways
Fatty acid biosynthesis (map00061)
Mycolic acid biosynthesis (map00074)
Valine, leucine and isoleucine degradation (map00280)
Pyruvate metabolism (map00620)
Glyoxylate and dicarboxylate metabolism (map00630)
Propanoate metabolism (map00640)
Metabolic pathways (map01100)
Biosynthesis of secondary metabolites (map01110)
Microbial metabolism in diverse environments (map01120)
Carbon metabolism (map01200)
Fatty acid metabolism (map01212)

Modules
Fatty acid biosynthesis, initiation (M00082)
Propanoyl-CoA metabolism, propanoyl-CoA => succinyl-CoA (M00741)
Meromycolic acid biosynthesis, initiation and elongation FAS II (KasA) (M00885)
Meromycolic acid biosynthesis, initiation and elongation FAS II (KasA and KasB) (M00886)

Functional classification
Enzymes > 2. Transferases > 2.1  Transferring one-carbon groups > 2.1.3  Carboxy- and carbamoyltransferases > 2.1.3.15  acetyl-CoA carboxytransferase
Enzymes > 6. Ligases > 6.4  Forming carbon-carbon bonds > 6.4.1  Ligases that form carbon-carbon bonds (only sub-subclass identified to date) > 6.4.1.2  acetyl-CoA carboxylase
Enzymes > 6. Ligases > 6.4  Forming carbon-carbon bonds > 6.4.1  Ligases that form carbon-carbon bonds (only sub-subclass identified to date) > 6.4.1.3  propionyl-CoA carboxylase

Genes in model organisms
Mycobacterium tuberculosis H37Rv: accD6

Cross-references
COG: COG4799
GO: 0003989 0004658

References
Daniel J et al. AccD6, a member of the Fas II locus, is a functional carboxyltransferase subunit of the acyl-coenzyme A carboxylase in Mycobacterium tuberculosis. J Bacteriol 189:911-7 (2007) doi:10.1128/JB.01019-06
